MNXR112865: R09442

Reaction: 7,12-Dimethylbenz[a]anthracene 5,6-oxide (MNXM10395) + NADP(+) (MNXM5) + H2O (WATER) = H(+) (MNXM1) + O2 (MNXM735438) + NADPH (MNXM738702) + 7,12-dimethyltetraphene (MNXM8204)
Mass and charge balanced.
EC numbers: 1.14.14.1 (unspecific monooxygenase)

The same reaction in each source database:
- KEGG R09442: 7,12-Dimethylbenz[a]anthracene + Oxygen + NADPH + H+ <=> 7,12-Dimethylbenz[a]anthracene 5,6-oxide + H2O + NADP+
- ModelSEED rxn16279 (R09442): NADPH + O2 + H+ + 7,12-Dimethylbenz[a]anthracene = H2O + NADP + 7,12-Dimethylbenz[a]anthracene 5,6-oxide
- VMH HMR_7054: O2 + h + Nicotinamide adenine dinucleotide phosphate - reduced + 7,12-Dimethylbenz[a]anthracene => Water + Nicotinamide adenine dinucleotide phosphate + 7,12-Dimethylbenz[A]Anthracene 5,6-Oxide
